Regulon: Rv1776c regulon
Species: Mycobacterium tuberculosis H37Rv
Database: CoryneRegNet 7
Regulator gene: transcriptional regulator

Repressed targets (1):
Operon starting at Rv0402c
  - fgd1 (Rv0407), F420-dependent glucose-6-phosphate dehydrogenase: experimental (Minch et al. 2015), PMID 25581030
